RHEA:67756: 1'-[1,2-di-(9Z-octadecenoyl)-sn-glycero-3-phospho]-3'-[1-(9Z-octadecenoyl)-2-hexadecanoyl-sn-glycero-3-phospho]-glycerol + 1-hexadecanoyl-sn-glycero-3-phosphocholine = 1'-[1,2-di-(9Z-octadecenoyl)-sn-glycero-3-phospho]-3'-[1-(9Z-octadecenoyl)-sn-glycero-3-phospho]-glycerol + 1,2-dihexadecanoyl-sn-glycero-3-phosphocholine

Left side:
- 1'-[1,2-di-(9Z-octadecenoyl)-sn-glycero-3-phospho]-3'-[1-(9Z-octadecenoyl)-2-hexadecanoyl-sn-glycero-3-phospho]-glycerol [1,1',2-trioleoyl-2'-palmitoyl-cardiolipin(2−)]: CHEBI:173221; formula C79H146O17P2, charge -2; SMILES CCCCCCCC/C=C\CCCCCCCC(=O)OC[C@H](COP(=O)([O-])OCC(O)COP(=O)([O-])OC[C@@H](COC(=O)CCCCCCC/C=C\CCCCCCCC)OC(=O)CCCCCCCCCCCCCCC)OC(=O)CCCCCCC/C=C\CCCCCCCC
- 1-hexadecanoyl-sn-glycero-3-phosphocholine: CHEBI:72998; formula C24H50NO7P, charge 0; SMILES CCCCCCCCCCCCCCCC(=O)OC[C@@H](O)COP(=O)([O-])OCC[N+](C)(C)C
Right side:
- 1'-[1,2-di-(9Z-octadecenoyl)-sn-glycero-3-phospho]-3'-[1-(9Z-octadecenoyl)-sn-glycero-3-phospho]-glycerol [trioleoyl 2-monolysocardiolipin(2−)]: CHEBI:77259; formula C63H116O16P2, charge -2; SMILES CCCCCCCC/C=C\CCCCCCCC(=O)OC[C@@H](O)COP(=O)([O-])OCC(O)COP(=O)([O-])OC[C@@H](COC(=O)CCCCCCC/C=C\CCCCCCCC)OC(=O)CCCCCCC/C=C\CCCCCCCC
- 1,2-dihexadecanoyl-sn-glycero-3-phosphocholine: CHEBI:72999; formula C40H80NO8P, charge 0; SMILES CCCCCCCCCCCCCCCC(=O)OC[C@H](COP(=O)([O-])OCC[N+](C)(C)C)OC(=O)CCCCCCCCCCCCCCC
Reaction SMILES (left to right): CCCCCCCC/C=C\CCCCCCCC(=O)OC[C@H](COP(=O)([O-])OCC(O)COP(=O)([O-])OC[C@@H](COC(=O)CCCCCCC/C=C\CCCCCCCC)OC(=O)CCCCCCCCCCCCCCC)OC(=O)CCCCCCC/C=C\CCCCCCCC.CCCCCCCCCCCCCCCC(=O)OC[C@@H](O)COP(=O)([O-])OCC[N+](C)(C)C>>CCCCCCCC/C=C\CCCCCCCC(=O)OC[C@@H](O)COP(=O)([O-])OCC(O)COP(=O)([O-])OC[C@@H](COC(=O)CCCCCCC/C=C\CCCCCCCC)OC(=O)CCCCCCC/C=C\CCCCCCCC.CCCCCCCCCCCCCCCC(=O)OC[C@H](COP(=O)([O-])OCC[N+](C)(C)C)OC(=O)CCCCCCCCCCCCCCC
Status: approved, chemically balanced.
Specific form of: 1'-[1,2-diacyl-sn-glycero-3-phospho],3'-[1-acyl-sn-glycero-3-phospho]-glycerol + a 1,2-diacyl-sn-glycero-3-phosphocholine = a cardiolipin + a 1-acyl-sn-glycero-3-phosphocholine (RHEA:33731)

Enzymes curated in Swiss-Prot (1 proteins, 1 organisms):
- Saccharomyces cerevisiae (strain ATCC 204508 / S288c) (Baker's yeast): TAZ1, Tafazzin (Q06510; physiological direction left-to-right and right-to-left; experimental; PMID:29091407)

Literature: PMID:29091407
